Organism: Homo sapiens
Source: DisGeNet, disease

Members (2):
- SLC4A1, SLC4A4

Category: Distal Renal Tubular Acidosis